Genistein
Salmo salar, Comparative Toxicogenomics Database, MeSH D019833

Genistein results in increased expression of mRNA:
- CDKN1B, CYP1A, ESR1, INSIG1, VTG1 (PMID 28988043)

Genistein results in decreased expression of mRNA:
- CBS, DNMT3AA, ESR2A (PMID 28988043)

Genistein binds to protein:
- ESR1 (PMID 11944962)

Effects on cell and tissue processes:
- Genistein affects carbohydrate metabolic process, in Hepatocytes (PMID 28988043)
- Genistein affects glutamate metabolic process, in Hepatocytes (PMID 28988043)
